Reaction: L-Arginine + L-Ornithine <-> L-Arginine + L-Ornithine (SABIO-RK)

Lactococcus lactis: enzyme, arcD2 (A2RNI1). Source: ArcD1 and ArcD2 Arginine/Ornithine Exchangers Encoded in the Arginine Deiminase Pathway Gene Cluster of Lactococcus lactis (PMID 26324452).
  L-Ornithine + L-Arginine => L-Ornithine + L-Arginine; recombinant; pH 6, 30 °C; Vmax 3.667e-07 ± 2.833e-07 mol s^-1 g^-1, Km(L-Arginine) 4e-06 ± 2e-06 M, concentration(unknown compound) 6e-05 M, concentration(L-Arginine) 1.3e-06 to 2.13e-05 M
  L-Ornithine + L-Arginine => L-Arginine + L-Ornithine; recombinant; pH 6, 30 °C; concentration(unknown compound) 6e-05 M, Vmax 2.133e-06 ± 1e-07 mol s^-1 g^-1, Km(L-Arginine) 2.9e-05 ± 5e-06 M, concentration(L-Arginine) 1.3e-06 to 2.13e-05 M
  L-Arginine + L-Ornithine => L-Ornithine + L-Arginine; inhibited by L-Lysine; rate law Inhibition; recombinant; pH 6, 30 °C; concentration(L-Ornithine) 1e-05 M, Ki(L-Lysine) 0.000106 ± 6.1e-05 M
  L-Arginine + L-Ornithine => L-Arginine + L-Ornithine; inhibited by L-Histidine; rate law Inhibition; recombinant; pH 6, 30 °C; Ki(L-Histidine) 0.00175 ± 0.0001 M, concentration(L-Ornithine) 1e-05 M
  L-Arginine + L-Ornithine => L-Arginine + L-Ornithine; inhibited by L-Alanine; rate law Inhibition; recombinant; pH 6, 30 °C; Ki(L-Alanine) 0.000609 ± 0.000192 M, concentration(L-Ornithine) 1e-05 M
  L-Ornithine + L-Arginine => L-Ornithine + L-Arginine; inhibited by Agmatine; rate law Inhibition; recombinant; pH 6, 30 °C; concentration(L-Ornithine) 1e-05 M, Ki(Agmatine) 0.000481 ± 0.000191 M
  L-Arginine + L-Ornithine => L-Arginine + L-Ornithine; inhibited by Cadaverine; rate law Inhibition; recombinant; pH 6, 30 °C; concentration(L-Ornithine) 1e-05 M, Ki(Cadaverine) 0.0039 ± 0.0016 M
  L-Ornithine + L-Arginine => L-Arginine + L-Ornithine; inhibited by Histamine; rate law Inhibition; recombinant; pH 6, 30 °C; concentration(L-Ornithine) 1e-05 M, Ki(Histamine) 0.000805 ± 0.000164 M
  L-Arginine + L-Ornithine => L-Arginine + L-Ornithine; inhibited by Putrescine; rate law Inhibition; recombinant; pH 6, 30 °C; concentration(L-Ornithine) 1e-05 M, Ki(Putrescine) 0.0094 ± 0.0036 M
Lactococcus lactis: enzyme, arcD1 (A2RNI5). Source: ArcD1 and ArcD2 Arginine/Ornithine Exchangers Encoded in the Arginine Deiminase Pathway Gene Cluster of Lactococcus lactis (PMID 26324452).
  L-Ornithine + L-Arginine => L-Ornithine + L-Arginine; recombinant; pH 6, 30 °C; Km(L-Arginine) 5e-06 ± 1e-06 M, Vmax 5e-07 ± 3.833e-07 mol s^-1 g^-1, concentration(unknown compound) 1e-05 M, concentration(L-Arginine) 1.3e-06 to 2.13e-05 M
  L-Arginine + L-Ornithine => L-Ornithine + L-Arginine; recombinant; pH 6, 30 °C; concentration(L-Arginine) 5e-07 to 5e-06 M, Km(L-Arginine) 1e-06 ± 1e-06 M, concentration(unknown compound) 1e-05 M, Vmax 7.5e-07 ± 5.333e-07 mol s^-1 g^-1
  L-Ornithine + L-Arginine => L-Arginine + L-Ornithine; inhibited by L-Lysine; rate law Inhibition; recombinant; pH 6, 30 °C; concentration(L-Ornithine) 1e-05 M, Ki(L-Lysine) 2e-06 ± 1e-07 M
  L-Ornithine + L-Arginine => L-Ornithine + L-Arginine; inhibited by L-Histidine; rate law Inhibition; recombinant; pH 6, 30 °C; concentration(L-Ornithine) 2.5e-06 M, Ki(L-Histidine) 1.6e-05 ± 2e-06 M
  L-Ornithine + L-Arginine => L-Arginine + L-Ornithine; inhibited by L-Alanine; rate law Inhibition; recombinant; pH 6, 30 °C; concentration(L-Ornithine) 2.5e-06 to 1e-05 M, Ki(L-Alanine) 0.0035 ± 0.0007 M
  L-Ornithine + L-Arginine => L-Ornithine + L-Arginine; inhibited by Agmatine; rate law Inhibition; recombinant; pH 6, 30 °C; Ki(Agmatine) 0.00225 ± 0.0013 M, concentration(L-Ornithine) 2.5e-06 M
  L-Ornithine + L-Arginine => L-Ornithine + L-Arginine; inhibited by Cadaverine; rate law Inhibition; recombinant; pH 6, 30 °C; concentration(L-Ornithine) 2.5e-06 M, Ki(Cadaverine) 0.0055 ± 0.0028 M
  L-Arginine + L-Ornithine => L-Arginine + L-Ornithine; inhibited by Histamine; rate law Inhibition; recombinant; pH 6, 30 °C; Ki(Histamine) 0.0031 ± 0.0018 M, concentration(L-Ornithine) 2.5e-06 M
  L-Ornithine + L-Arginine => L-Ornithine + L-Arginine; inhibited by Putrescine; rate law Inhibition; recombinant; pH 6, 30 °C; Ki(Putrescine) 0.0041 ± 0.001 M, concentration(L-Ornithine) 2.5e-06 M